Causal activity model. Organism: Mus musculus.

1. activity of Comt [mutant phenotype: PMID 28855580]
   is causally upstream of or within cognition [mutant phenotype: PMID 28855580]
2. activity of Slc6a3 [mutant phenotype: PMID 28855580]
   is causally upstream of or within cognition [mutant phenotype: PMID 28855580]

Gene products: Comt, Slc6a3

Model: Comt, Slc6a3 mouse PMID:28855580